Automatic matches of the figure's words to Homo sapiens gene names (unchecked): PDK1, PTEN, RICTOR, MTOR, DEPTOR, GRB2, TSC1, TSC2, RHEB, BAX, MDM2, BAD, KMT2D, RPS6, EIF4E

Caption: The PI3K and MAPK signalling pathways. Growth factors and other external signalling molecules stimulate the activation of the PI3K and MAPK pathways through receptor tyrosine kinase (RTK) phosphorylation at the cell membrane. Activated RTKs recruit molecules bearing phosphotyrosine-binding (PTB) or Src homology-2 (SH2) domains, such as IRS or p85, respectively. For PI3K enzymes, the binding of the p85 subunit activates the catalytic function of p110, prompting the phosphorylation of phosphatidylinositol 4,5-bisphosphate (PI(4,5)P2) to phosphatidylinositol 3,4,5-trisphosphate (PI(3,4,5)P3). PI(3,4,5)P3, a prominent second messenger in cell signalling, accumulates at the cell membrane attracting molecules with pleckstrin-homology (PH) domains, primarily phosphoinositide-dependent protein kinase 1 (PDK1) and the AKT serine/threonine kinase family (protein kinase B/PKB). PDK1 partially activates AKT at threonine 308 through phosphorylation, with full activation enabled by serine 473 phosphorylation via the mammalian target of rapamycin (mTOR) complex 2 (mTORC2). AKT targets various proteins in order to alter major signalling pathways within the cell. These include prosurvival pathways (BIM, BAX, BAD, BCL-2, MDM2 and FoxO1), cell cycle progression and glucose metabolism (p27, GSK3 and AS160), and cellular proliferation and protein synthesis (TSC2). Another prominent effector targeted downstream in the PI3K pathway is mTOR complex 1 (mTORC1), which has been shown to regulate cellular growth and metabolism, amongst other processes. In particular, mTORC1 targets ribosomal protein S6 kinase (S6K) and eukaryotic initiation factor 4E-binding protein 1 (4E-BP1), with the former directly effecting eukaryotic initiation factor 4E (eIF4E) and subsequent translation of cell cycle regulators.
Paper: Mechanisms of Resistance to PI3K Inhibitors in Cancer: Adaptive Responses, Drug Tolerance and Cellular Plasticity. Sarah Christine Elisabeth Wright, et al. Cancers (Basel). 2021 Apr;13(7):1538. PMC8037590, F1
Pathway figure: PI3K and MAPK signalling pathways
